Bacteriochlorophyll biosynthesis (light-independent) in Chlorobium phaeobacteroides (strain DSM 266 / SMG 266 / 2430)

Class: Porphyrin-containing compound metabolism

Member: Light-independent protochlorophyllide reductase subunit B, gene bchB (Cpha266_2387), UniProt A1BIZ8, EC 1.3.7.7
  chlorophyllide a + oxidized 2[4Fe-4S]-[ferredoxin] + 2 ADP + 2 phosphate = protochlorophyllide a + reduced 2[4Fe-4S]-[ferredoxin] + 2 ATP + 2 H2O [RHEA:28202]
  Cofactors: [4Fe-4S] cluster
  Function: Component of the dark-operative protochlorophyllide reductase (DPOR) that uses Mg-ATP and reduced ferredoxin to reduce ring D of protochlorophyllide (Pchlide) to form chlorophyllide a (Chlide). This reaction is light-independent. The NB-protein (BchN-BchB) is the catalytic component of the complex.
  Evidence for the pathway: by sequence model
Member: Light-independent protochlorophyllide reductase iron-sulfur ATP-binding protein, gene bchL (Cpha266_2386), UniProt A1BIZ7, EC 1.3.7.7
  chlorophyllide a + oxidized 2[4Fe-4S]-[ferredoxin] + 2 ADP + 2 phosphate = protochlorophyllide a + reduced 2[4Fe-4S]-[ferredoxin] + 2 ATP + 2 H2O [RHEA:28202]
  Cofactors: [4Fe-4S] cluster
  Evidence for the pathway: by sequence model
Member: Light-independent protochlorophyllide reductase subunit N, gene bchN (Cpha266_2388), UniProt A1BIZ9, EC 1.3.7.7
  chlorophyllide a + oxidized 2[4Fe-4S]-[ferredoxin] + 2 ADP + 2 phosphate = protochlorophyllide a + reduced 2[4Fe-4S]-[ferredoxin] + 2 ATP + 2 H2O [RHEA:28202]
  Cofactors: [4Fe-4S] cluster
  Function: Component of the dark-operative protochlorophyllide reductase (DPOR) that uses Mg-ATP and reduced ferredoxin to reduce ring D of protochlorophyllide (Pchlide) to form chlorophyllide a (Chlide). This reaction is light-independent. The NB-protein (BchN-BchB) is the catalytic component of the complex.
  Evidence for the pathway: by sequence model
